Pomgnt1 (MGI:MGI:1915523)
GO-CAM causal activity model. Organism: Mus musculus.

Annotated activities:
- Pomgnt1 has beta-1,3-galactosyl-O-glycosyl-glycoprotein beta-1,3-N-acetylglucosaminyltransferase activity [GO_REF:0000008]
- Pomgnt1 acts causally upstream of or within protein O-linked glycosylation [GO_REF:0000008]